Pathway figure: Schematic diagram of the 1,3-PDO synthesis pathway and related pathways in K
Paper: 1,3-propanediol production by Klebsiella pneumoniae ∆dhaM∆ptsG∆glpK using glucose and glycerol as co-substrates. Shaoqi Sun, et al. Microb Cell Fact. 2026;25(NA). PMC12821955, F1
Possible Homo sapiens genes, matched automatically to the figure's text: GALP, CIT, PRY, HPR

Caption: (A) Schematic diagram of the 1,3-PDO synthesis pathway and related pathways in K. pneumoniae. Solid lines represent a single-step reaction, while dashed lines indicate multi-step enzymatic reactions. Red crosses indicate knocked-out genes. Blue background: Glycolysis pathway, Green background: Glycerol oxidation route, Pink background: Glycerol reduction route, Grey background: By-product formation pathway. (B) Model of transcription control by the Dha kinase. Boldface letters indicate metabolites. G-6-P, glucose-6-phosphate; F-1,6-BP, fructose 1,6-bisphosphate; G-3-P, glyceraldehyde 3-phosphate; DHAP, dihydroxyacetone phosphate; 1,3-BPG, 1,3-bisphospho-D-glycerate; 3-PGA, 3-phosphoglycerate; 2-PGA, glycerate 2-phosphate; PEP, phosphoenolpyruvate; Pyr, pyruvate; 2,3-BDO, 2,3-butanediol; G3P, glycerol 3-phosphate; DHA, dihydroxyacetone; 3-HPA, 3-hydroxypropanal; 3-HP, 3-hydroxypropionic acid; 1,3-PDO, 1,3-propanediol. GlpF, glycerol transporter; GalP, galactose-proton symporter; RNAP, RNA polymerase; EI, Hpr, phosphoenolpyruvate-dependent phosphotransferase system (PTS) protein; Italicized letters indicate metabolic enzymes: ptsG, EIICB; crr, EIIA; glpABC/glpD, glycerol-3-phosphate dehydrogenase; glpK, glycerol kinase; dhaK1, dihydroxyacetone kinase I; dhaKLM, dihydroxyacetone kinase II; dhaD/gldA, glycerol dehydrogenase; dhaBCE, glycerol dehydrogenase; dhaT/yqhD, 1,3-PDO oxidoreductase
